NLRX1 suppresses tumorigenesis and attenuates histiocytic sarcoma through the negative regulation of NF-λB signaling
NLRX1 suppresses tumorigenesis and attenuates histiocytic sarcoma through the negative regulation of NF-λB signaling. Sheryl Coutermarsh-Ott, et al. Oncotarget. 2016 May 31;7(22):33096-33110. PMC5078078, F6

A. Heatmap and fold change in expression of all genes associated with NF-λB signaling that were identified as being significantly up-regulated in the spleen following urethane treatment of Nlrx1−/− mice compared to the urethane treated wild type animals. Analysis was based on the ΔΔCt method, where all data was standardized to the average gene expression for a panel of 8 housekeeping genes and normalized to the respective untreated Nlrx1−/− and untreated wild type spleens. Greater than a 2-fold change in gene expression was considered significant. Three – five randomly selected spleens from each genotype and treatment group were selected and pooled for profiling studies. B. Evaluation of all gene expression data using Ingenuity Pathway Analysis revealed a significant increase in NF-λB and AKT signaling in Nlrx1−/− spleens following urethane exposure compared to wild type. Pink icons represents genes that were significantly up-regulated (>2 fold change in expression) in the Nlrx1−/− spleens compared to the change in expression observed in the wild type spleens following urethane treatment. Nlrx1−/− urethane, n=5; wild type urethane, n=5; Nlrx1−/− saline, n=5; wild type saline, n=5.

Text mining of the figure suggests these Homo sapiens genes: SMAD3, CSF2, RAF1, CSF3, RELB, TNFSF14, AGT, LTBR, IKBKB, FOS, TRAF6, NFKB2, TNFRSF10B, FADD, ZAP70, TOLLIP, ELK1, EGR1, LTA, IKBKG, EGFR, EIF2AK2, CSF1, IFNG, TBK1, MAPK3, TNF, AKT1, CARD10, IKBKE, NOD1, CD27, TNFSF10, JUN, IRAK1, TNFRSF1B, SLC20A1, TRAF3, MAP3K1, TRA, CARD11, MTOR, RELN
